L-arginine biosynthesis in Yersinia pseudotuberculosis serotype IB (strain PB1/+)

Class: Amino-acid biosynthesis

Regulator: Arginine repressor, gene argR (YPTS_0489), UniProt B2K2N4
  Location: Cytoplasm
  Function: Regulates arginine biosynthesis genes.

Sub-pathway: L-arginine from L-ornithine and carbamoyl phosphate
Step 2 of 3: Argininosuccinate synthase, gene argG (YPTS_1693), UniProt B2JZQ2, EC 6.3.4.5
  L-citrulline + L-aspartate + ATP = 2-(N(omega)-L-arginino)succinate + AMP + diphosphate + H(+) [RHEA:10932]
  Location: Cytoplasm
  Evidence for the pathway: by sequence model
Step 3 of 3: Argininosuccinate lyase, gene argH (YPTS_0118), UniProt B2JZE4, EC 4.3.2.1
  2-(N(omega)-L-arginino)succinate = fumarate + L-arginine [RHEA:24020]
  Location: Cytoplasm
  Evidence for the pathway: by sequence model

Sub-pathway: N(2)-acetyl-L-ornithine from L-glutamate
Step 1 of 4: Amino-acid acetyltransferase, gene argA (YPTS_3145), UniProt B2JZ56, EC 2.3.1.1
  L-glutamate + acetyl-CoA = N-acetyl-L-glutamate + CoA + H(+) [RHEA:24292]
  Location: Cytoplasm
  Evidence for the pathway: by sequence model
Step 2 of 4: Acetylglutamate kinase, gene argB (YPTS_0117), UniProt B2JZE3, EC 2.7.2.8
  N-acetyl-L-glutamate + ATP = N-acetyl-L-glutamyl 5-phosphate + ADP [RHEA:14629]
  Location: Cytoplasm
  Function: Catalyzes the ATP-dependent phosphorylation of N-acetyl-L-glutamate.
  Evidence for the pathway: by sequence model
